# Phosphoglycerate kinase 2 (gene PGK2, UniProt P07205, HMDBP01502, locus 6p12.3); also called Phosphoglycerate kinase, testis specific

Organism: Homo sapiens
Type: enzyme
EC: 2.7.2.3
Location: Cytoplasm
General function: Carbohydrate transport and metabolism
Domains: PGK (PF00162)

## Reactions
reaction R01512 (experimental data)

## Pathways
glycolysis; Glycolysis / Gluconeogenesis (map00010)

## Associated metabolites
2-Phosphoglyceric acid; Adenosine triphosphate; ADP; 3-Phosphoglyceric acid; Glyceric acid 1,3-biphosphate

## Gene Ontology
Biological process: glycolysis
Cellular component: cytosol
Function: phosphoglycerate kinase activity; kinase activity; transferase activity, transferring phosphorus-containing groups; transferase activity; catalytic activity
Molecular function: phosphoglycerate kinase activity; ATP binding
Process: glucose catabolic process; glycolysis; glucose metabolic process; hexose metabolic process; monosaccharide metabolic process; alcohol metabolic process; small molecule metabolic process; metabolic process

## References
PMID 14574404, PMID 14702039, PMID 15489334, PMID 19608861, PMID 3453121